Ortholog: U1 SNP1-associating protein 1
KEGG ortholog K14024
Symbol: USA1

Pathways:
- Protein processing in endoplasmic reticulum (map04141)

Genes in model organisms:
- Saccharomyces cerevisiae (budding yeast): USA1

References:
- Kim I et al. Usa1 protein facilitates substrate ubiquitylation through two separate domains. PLoS One 4:e7604 (2009) PMID:19898607
